Pathway figure: Age-Associated Decline in NO Signaling and Its Contribution to Cardiovascular Dysfunction
Paper: Declining nitric oxide bioavailability in cardiovascular aging: mechanistic insights and emerging interventions. Hriju Adhikari, et al. J Cardiovasc Aging. 2025;5(4). PMC13055925, F2

Caption: Mechanisms of Age-Associated Decline in NO Signaling and Its Contribution to Cardiovascular Dysfunction. [(A): Vasculature] In the vascular endothelium, aging-associated declines in eNOS activity and NO bioavailability are driven by reduced SIRT1 activity, elevated Cav-1 expression, and diminished Hsp90-eNOS interaction. Post-translational modifications - specifically, reduced phosphorylation at Ser1177 and increased phosphorylation at Thr495 - further suppress eNOS activity. Concurrently, age-related depletion of BH4 levels promotes eNOS uncoupling, shifting its activity toward O2− production. The resulting reduction in NO bioavailability contributes to increased oxidative stress, mitochondrial dysfunction, and endothelial cell senescence. Collectively, these changes impair vascular function by promoting inflammation, reducing vasodilation, and attenuating angiogenesis. [(B) Myocardium] With advancing age, diminished NO bioavailability in the endothelium reduces paracrine signaling to cardiomyocytes, likely contributing to the downregulation of the cGMP-PKG pathway and, ultimately, diastolic dysfunction. This decline is further aggravated by the formation of peroxynitrite, generated from the interaction between nNOS-derived NO and O2−. In contrast, heightened β3-adrenergic receptor activity stimulates cardiomyocyte-associated eNOS-cGMP-PKG signaling, which leads to reduced inotropy, particularly at elevated heart rates, thus lowering cardiac reserve capacity. Plasmalemmal translocation of nNOS may further act to inhibit L-type calcium channels and negatively impact cardiac EC coupling, although this remains to be fully established. Together, age-associated declines in NO bioavailability in both the vascular endothelium and myocardium contribute to cardiovascular dysfunction and elevate the risk of life-threatening cardiovascular diseases. Created in BioRender. Patel, P. (2025) https://BioRender.com/v5hq0f8
